Possible Homo sapiens genes, matched automatically to the figure's text: ZNF346, COL1A2, KITLG, COL1A1, PPP1R12A

Caption: Model of spatial repression of rutin biosynthesis by JA-responsive MYB factors in F. tataricum. Left panel: FtMYB13, FtMYB14, FtMYB15, and FtMYB16 are synthesized in the cytoplasm. FtMYB13, FtMYB14, and FtMYB15 are recruited by an importin protein, Sensitive to ABA and Drought 2 (SAD2). FtSAD2 recognizes the nuclear pore complex, which then transports the FtSAD2/FtMYB13, FtSAD2/FtMYB14, and FtSAD2/FtMYB15 complexes into the nucleus, increasing the repression activity of FtMYB factors in stem and inflorescence. FtMYB16 specifically acts as a repressor, depending on the EAR motif, in root. In the nucleus, FtJAZ1 interacts with FtMYB13 and acts as a co-repressor to repress expression of the FtMYB13 target genes of phenylpropanoid biosynthesis via binding to MYB binding sites (MBS), mainly in stem, leaves, and inflorescence. Right panels: Simplified transcriptional networks of JA signaling in rutin biosynthesis. (Upper panel) Binding of the JAZ repressor to FtMYB TFs represses the expression of rutin biosynthesis pathway genes. (Lower panel) The presence of bioactive JAs results in COI1-mediated degradation of JAZ and FtMYB repressors via the 26S proteasome pathway, thus inducing rutin accumulation. Arrows indicate activation, and T-shaped lines indicate inhibition. SCF, Skp–Cullin–F-box protein.
Paper: Jasmonate-responsive MYB factors spatially repress rutin biosynthesis in Fagopyrum tataricum. Kaixuan Zhang, et al. J Exp Bot. 2018 Apr 3;69(8):1955-1966. PMC6018783, F7
Pathway figure: Model of spatial repression of rutin biosynthesis by JA-responsive MYB factors in F
